# Transferred to 2.7.4.21
EC 2.7.1.152
Class: Transferases > Transferring phosphorus-containing groups > Phosphotransferases with an alcohol group as acceptor

Comment
* Transferred entry: inositol-hexakisphosphate kinase. Now EC 2.7.4.21, inositol-hexakisphosphate kinase

History
* EC 2.7.1.152 created 2002, deleted 2003
